TSN (translin)
Signalling relations curated in SPIKE. Organism: Homo sapiens.

- Upstream: MYC activates (+) TSN by transcription regulation. MYC putative target genes [Zeller 2006, PMID 17093053]
- Interacts with: IKBKE (Y2H) [PMID 17145710]; CFL1 (IP) [PMID 16713569]; MCC (Y2H) [PMID 17145710]; HLA-B (Y2H) [PMID 17145710]; TRAF6 (Y2H) [PMID 17145710]; PQBP1 (IP) [PMID 16713569]; EIF1B (Y2H) [PMID 17145710]; PRKAB1 (Y2H) [PMID 17145710]; TSNAX [PMID 15919079]; BCAR3 (Y2H) [PMID 17145710]; EPB41 (Y2H) [PMID 17145710]; ATG5 (Y2H) [PMID 17145710]